Cilium Assembly

Organism: Homo sapiens
Source: Reactome R-HSA-5617833; GO: cilium assembly (GO:0060271)

Cilia are membrane-covered organelles that extend from the surface of eukaryotic cells. Cilia may be motile, such as respiratory cilia) or non-motile (such as the primary cilium) and are distinguished by the structure of their microtubule-based axonemes. The axoneme consists of nine peripheral doublet microtubules, and in the case of many motile cilia, may also contain a pair of central single microtubules. These are referred to as 9+0 or 9+2 axonemes, respectively. Relative to their non-motile counterparts, motile cilia also contain additional structures that contribute to motion, including inner and outer dynein arms, radial spokes and nexin links. Four main types of cilia have been identified in humans: 9+2 motile (such as respiratory cilia), 9+0 motile (nodal cilia), 9+2 non-motile (kinocilium of hair cells) and 9+0 non-motile (primary cilium and photoreceptor cells) (reviewed in Fliegauf et al, 2007).
Cilium biogenesis involves the anchoring of the basal body, a centriole-derived organelle, near the plasma membrane and the subsequent polymerization of the microtubule-based axoneme and extension of the plasma membrane (reviewed in Ishikawa and Marshall, 2011; Reiter et al, 2012). Although the ciliary membrane is continuous with the plasma membrane, the protein and lipid content of the cilium and the ciliary membrane are distinct from those of the bulk cytoplasm and plasma membrane (reviewed in Emmer et al, 2010; Rohatgi and Snell, 2010). This specialized compartment is established and maintained during cilium biogenesis by the formation of a ciliary transition zone, a proteinaceous structure that, with the transition fibres, anchors the basal body to the plasma membrane and acts as a ciliary pore to limit free diffusion from the cytosol to the cilium (reviewed in Nachury et al, 2010; Reiter et al, 2012). Ciliary components are targeted from the secretory system to the ciliary base and subsequently transported to the ciliary tip, where extension of the axoneme occurs, by a motor-driven process called intraflagellar transport (IFT). Anterograde transport of cargo from the ciliary base to the tip of the cilium requires kinesin-2 type motors, while the dynein-2 motor is required for retrograde transport back to the ciliary base. In addition, both anterograde and retrograde transport depend on the IFT complex, a multiprotein assembly consisting of two subcomplexes, IFT A and IFT B.
The importance of the cilium in signaling and cell biology is highlighted by the wide range of defects and disorders, collectively known as ciliopathies, that arise as the result of mutations in genes encoding components of the ciliary machinery (reviewed in Goetz and Anderson, 2010; Madhivanan and Aguilar, 2014).
PMID: 20399632, 23945166, 17955020, 25040720, 21427764, 20145001, 24296415, 22389062, 20395968, 23351793, 19575670, 22653444, 22118932

Part of: Organelle biogenesis and maintenance
Sub-pathways:
- Assembly of the 9+0 primary cilium

Members (sub-pathways included) (187): ACTR1A, AHI1, AKAP9, ALMS1, ARF4, ARL13B, ARL3, ARL6, ASAP1, ATAT1, B9D1, B9D2, BBIP1, BBS1, BBS10, BBS12, BBS2, BBS4, BBS5, BBS7, BBS9, C2CD3, CC2D2A, CCP110, CCT2, CCT3, CCT4, CCT5, CCT8, CDK1, CDK5RAP2, CEP131, CEP135, CEP152, CEP162, CEP164, CEP192, CEP250, CEP290, CEP41, CEP43, CEP57, CEP63, CEP70, CEP72, CEP76, CEP78, CEP83, CEP89, CEP97, CETN2, CKAP5, CLASP1, CNGA2, CNGA4, CNGB1, CNTRL, CPAP, CSNK1D, CSNK1E, CYS1, DCTN1, DCTN2, DCTN3, DYNC1H1, DYNC1I2, DYNC2H1, DYNC2I1, DYNC2I2, DYNC2LI1, DYNLL1, DYNLL2, DYNLRB1, DYNLRB2, DYNLT2, DYNLT2B, DYNLT5, EXOC1, EXOC2, EXOC3, EXOC4, EXOC5, EXOC6, EXOC7, EXOC8, FBF1, GBF1, HAUS1, HAUS2, HAUS3, HAUS4, HAUS5, HAUS6, HAUS7, HAUS8, HDAC6, HSP90AA1, IFT122, IFT140, IFT172, IFT20, IFT22, IFT25, IFT27, IFT38, IFT43, IFT46, IFT52, IFT54, IFT56, IFT57, IFT70A, IFT70B, IFT74, IFT80, IFT81, IFT88, INPP5E, IQCB1, KIF17, KIF24, KIF3A, KIF3B, KIF3C, KIFAP3, LZTFL1, MAPRE1, MARK4, MCHR1, MKKS, MKS1, NDE1, NEDD1, NEK2, NINL, NPHP1, NPHP3, NPHP4, ODF2, OFD1, PAFAH1B1, PCM1, PCNT, PDE6D, PKD1, PKD2, PLK1, PLK4, PPP2R1A, PRKACA, PRKAR2B, RAB11A, RAB11FIP3, RAB3IP, RAB8A, RHO, RP2, RPGRIP1L, SCLT1, SDCCAG8, SEPTIN2, SFI1, SMO, SSNA1, SSTR3, TCP1, TCTN1, TCTN2, TCTN3, TMEM216, TMEM67, TNPO1, TRIP11, TTBK2, TTC21B, TTC8, TUBA1A, TUBA4A, TUBB, TUBB4A, TUBB4B, TUBG1, UNC119B, WDR19, WDR35, YWHAE, YWHAG